Caption: Summary of the most important metabolic mechanisms proposed to occur in both cancer and Sertoli cells (SCs). The high-affinity glucose transporters (GLUT1 and GLUT3) are present in the plasma membrane and are responsible for adaptive mechanisms under unfavorable conditions of glucose/insulin deregulation. In normal conditions these cells metabolize glucose into pyruvate in a multistep reaction where phosphofructokinase (PFK) is known to play a key role. Pyruvate is converted into lactate, by lactate dehydrogenase (LDH), that is then exported through the action of specific monocarboxylate transporters (MCTs). The Krebs cycle is known to be repressed in these cells but, under specific circumstances, several intermediates are known to be essential to maintain lactate production and/or the proliferative/nonproliferative activity of the cells. Glutaminolysis is represented, as it is a well-known source of pyruvate and is associated with tumorigenesis of cancer cells, as well as SC normal functioning. The action of pyruvate dehydrogenase (PDH) in acetyl-CoA formation is also highlighted since fatty acids and lipid synthesis occur at high rates in SC and cancer cells. The pentose phosphate pathway is also represented since it is stimulated by high glycolytic fluxes and both SCs and cancer cells present a high capacity for biosynthesis of nucleotides.
Paper: The Warburg Effect Revisited—Lesson from the Sertoli Cell. Pedro F. Oliveira, et al. Med Res Rev. ;35(1):126-151. PMC4845724, F2
Pathway figure: Summary of the most important metabolic mechanisms proposed to occur in both cancer and Sertoli cells (SCs)
